# Zur - Corynebacteriaceae

Organism: Corynebacteriaceae
Source: RegPrecise 3
Regulator type: Transcription factor
Regulation mode: repressor
Genomes: Corynebacterium efficiens YS-314 (3 genes); Corynebacterium glutamicum ATCC 13032 (10 genes); Corynebacterium diphtheriae NCTC 13129 (10 genes); Corynebacterium jeikeium K411 (9 genes); Corynebacterium urealyticum DSM 7109 (12 genes); Corynebacterium aurimucosum ATCC 700975 (8 genes); Corynebacterium amycolatum SK46 (9 genes); Corynebacterium kroppenstedtii DSM 44385 (4 genes)
Most common sites: TGTTGACAATCGTTTCCAATA, AAATGATAACCGTTATCATTA, TTTTGGGAATCATTTTCAATA, TAATGGAAATTGTTTTCAATA, TATTGACAAAGAGTGCCATTA, TACTGAAAGACATTTTCAATA

Regulated gene orthologs, most conserved first:
- znuA (Zinc ABC transporter, periplasmic-binding protein ZnuA): 7 of 8 genomes (CE2512, cg2911, jk0328, cur_1662, cauri_2206, CORAM0001_1250, ckrop_0347)
- znuC (Zinc ABC transporter, ATP-binding protein ZnuC): 7 of 8 genomes (CE2513, cg2912, jk0327, cur_1663, cauri_2207, CORAM0001_1251, ckrop_0346)
- znuB (Zinc ABC transporter, inner membrane permease protein ZnuB): 7 of 8 genomes (CE2514, cg2913, jk0326, cur_1664, cauri_2208, CORAM0001_1252, ckrop_0345)
- yciC (Putative metal chaperone, involved in Zn homeostasis, GTPase of COG0523 family): 6 of 8 genomes (cg0794, DIP1486, jk1292, cauri_0148, CORAM0001_0703, ckrop_1235)
- DIP0441 (putative ABC transport system, permease protein): 4 of 8 genomes (cg0042, DIP0441, jk1852, cur_0294)
- sapD (putative surface-anchored protein): 4 of 8 genomes (DIP0443, jk1856, cur_0291, cauri_1145)
- troA (Zinc ABC transporter, periplasmic-binding protein ZnuA): 4 of 8 genomes (DIP0438, jk1855, cur_0292, cauri_1144)
- mntA (putative manganese ABC transporter, substrate-binding protein): 3 of 8 genomes (cg0041, cur_1147, CORAM0001_0534)
- adhA (Zn-dependent alcohol dehydrogenase( EC:1.1.1.1 )): 3 of 8 genomes (cg3107, DIP2114, cur_1829)
- DIP0440 (putative ABC transport system, ATP-binding protein): 3 of 8 genomes (DIP0440, jk1853, cur_0293)
- cg0040 (putative secreted protein): 2 of 8 genomes (cg0040, cauri_0852)
- DIP0439 (Putative membrane protein): 2 of 8 genomes (DIP0439, jk1854)
- mntB (putative manganese ABC transporter, ATP-binding protein): 2 of 8 genomes (cur_1146, CORAM0001_0535)
- mntC (putative manganese ABC transporter, permease component): 2 of 8 genomes (cur_1145, CORAM0001_0536)
- mntD (putative manganese ABC transporter, permease component 2): 2 of 8 genomes (cur_1144, CORAM0001_0537)
- znuC2 (zinc ABC transporter, ATP-binding protein): 1 of 8 genomes (cg0043)
- cmra (putative surface-anchored protein): 1 of 8 genomes (DIP2325)
- cmrA (hypothetical protein): 1 of 8 genomes (cauri_1146)
- mntR (Manganese-dependent transcriptional regulator MntR): 1 of 8 genomes (CORAM0001_0538)

Biological process: Zinc homeostasis
Effector: Zinc ion, (Zn2+)
Regulator family: FUR
